A drug group

Class
* Cardiovascular agent
* DG01456  Adrenergic receptor agonist

Name of this drug group: Methylephedrine
KEGG drug group DG01229

Members
* D08206  Methylephedrine (BAN)
* D01952  L-Methylephedrine hydrochloride (JAN)
* D02109  dl-Methylephedrine hydrochloride (JP18)  <JP>
* D09842  dl-Methylephedrine saccharinate (JAN)
